Pathway figure: Mechanistic pathway for the synthesis of coumarin derivatives via C–H cyclization
Paper: Recent developments in photoredox-catalyzed remote ortho and para C–H bond functionalizations. Rafia Siddiqui, et al. Beilstein J Org Chem. 2020;16:248-280. PMC7059497, F11
